Angiogenesis inhibition: The figure illustrates the pathways targeted by angiogenesis antagonists, such as angiostatin, axitinib, bevacizumab, ranibizumab, semaxanib, and everolimus
The process of angiogenesis in neurodegeneration—pathomechanisms and new therapeutic interventions. Paulina Kieliszek-Ryba, et al. Psychopharmacology (Berl). 2025 Aug 26;243(1). PMC12881042, F4

Mechanism of angiogenesis inhibition: The figure illustrates the pathways targeted by angiogenesis antagonists, such as angiostatin, axitinib, bevacizumab, ranibizumab, semaxanib, and everolimus. Angiostatin blocks ATP synthase, angiomotin, and integrin (αvβ3), leading to inhibition of ATP production, cell migration, adhesion, and promotion of endothelial cell apoptosis. Axitinib inhibits vascular endothelial growth factor (VEGFR)−1, VEGFR-2, and VEGFR-3 tyrosine kinases, suppressing angiogenesis. Bevacizumab, ranibizumab, and everolimus degrade VEGF, blocking VEGF receptor activation, with everolimus additionally inhibiting the mammalian target of rapamycin (mTOR) pathway to suppress cell proliferation. Semaxanib specifically inhibits VEGFR-2, leading to suppression of angiogenesis. Created with Biorender

Text mining of the figure suggests these Homo sapiens genes: ATP8A2, VEGFA, VEGFB, VEGFC, VEGFD, PGF, FLT1, KDR, FLT4, SHC2, SH2D2A, MTOR
